A KEGG ortholog group

[Pathways]
Ribosome (map03010)

[Functional classification]
KEGG Orthology (KO) > Brite Hierarchies > Protein families: genetic information processing > Ribosome
Ribosome > Ribosomal proteins > Mitochondria/ Chloroplast > Large subunit
Ribosome > Ribosomal proteins > Bacteria > Large subunit
Ribosome > Ribosomal proteins > Archaea > Large subunit
Ribosomal proteins [br01610.html] > Ribosomal proteins in prokaryotes and eukaryotes

This ortholog is large subunit ribosomal protein L10.
KEGG ortholog K02864
Symbol: RP-L10, MRPL10, rplJ

[Genes in model organisms]
Homo sapiens (human): MRPL10
Mus musculus (house mouse): Mrpl10
Drosophila melanogaster (fruit fly): mRpL10
Caenorhabditis elegans (nematode): mrpl-10
Saccharomyces cerevisiae (budding yeast): MRPL11
Arabidopsis thaliana (thale cress): AT3G12370, EMB3136
Escherichia coli K-12 MG1655: rplJ
Bacillus subtilis subsp. subtilis 168: rplJ
Rattus norvegicus (rat): Mrpl10
Danio rerio (zebrafish): mrpl10
Schizosaccharomyces pombe (fission yeast): mrp11
Oryza sativa japonica (Japanese rice): 4332466, 4337653
Mycobacterium tuberculosis H37Rv: rplJ
Pseudomonas aeruginosa PAO1: rplJ
Synechocystis sp. PCC 6803: rpl10

[Cross-references]
COG: COG0244
GO: 0005762 0022625

[References]
Kravchenko O et al. Structure of a two-domain N-terminal fragment of ribosomal protein L10 from Methanococcus jannaschii reveals a specific piece of the archaeal ribosomal stalk. J Mol Biol 399:214-20 (2010) PMID:20399793
Maki Y et al. Three binding sites for stalk protein dimers are generally present in ribosomes from archaeal organism. J Biol Chem 282:32827-33 (2007) PMID:17804412
